Listeria monocytogenes 10403S: enzymatic reactions outside pathways, EC 3.4

Source: 10403s_RastCyc

Reactions:
- a peptide with a leader sequence + H2O <=> a peptide + a leader sequence (EC 3.4.21.89; 3.4.21.89-RXN)
   enzyme: Signal peptidase I, encoded by sipZ (LMRG_00721), sipX (LMRG_00719); located in plasma membrane (sensu Gram-positive Bacteria), cytosol, cell projection; evidence: experimental, PMID 14982622
   enzyme: Signal peptidase I, encoded by sipY (LMRG_00720); located in plasma membrane (sensu Gram-positive Bacteria), cytosol, cell projection; evidence: PMID 14982622
- a protein <=> a peptide + a peptide (EC 3.4.21.92; 3.4.21.92-RXN)
   enzyme: ATP-dependent Clp protease proteolytic subunit, encoded by clpP (LMRG_01780)
   enzyme: Serine protease, encoded by htrA (LMRG_02579)
   enzyme: ATP-dependent Clp protease proteolytic subunit (EC 3.4.21.92), encoded by LMRG_00581
- N-Acetyl-D-glucosaminyl-N-acetylmuramoyl-L-Ala-D-glutamyl-6-carboxy-L-lysyl-D-alanine + H2O <=> N-Acetyl-D-glucosaminyl-N-acetylmuramoyl-L-Ala-D-glutamyl-6-carboxy-L-lysine + D-alanine (EC 3.4.17.13; 3.4.17.13-RXN)
   enzyme: Muramoyltetrapeptide carboxypeptidase (EC 3.4.17.13), encoded by LMRG_01328
- a dipeptide <=> 2 standard α amino acid (EC 3.4.13.19; 3.4.13.19-RXN)
   enzyme: Microsomal dipeptidase precursor (EC 3.4.13.19), encoded by LMRG_01786
- a peptide + H2O <=> a standard α amino acid + a peptide (EC 3.4.17.19; 3.4.17.19-RXN)
   enzyme: Thermostable carboxypeptidase 1 (EC 3.4.17.19) ## Zinc-requiring, any residue but Pro, encoded by LMRG_01033
- a bleomycin + H2O <=> a deamido-bleomycin (EC 3.4.22.40; 3.4.22.40-RXN)
   enzyme: Aminopeptidase C (EC 3.4.22.40), encoded by LMRG_01505
- a dipeptide + H2O <=> a standard α amino acid + L-histidine (EC 3.4.13.3; 3.4.13.3-RXN)
   enzyme: FIG002446: Xaa-His dipeptidase (EC 3.4.13.3), encoded by LMRG_01346
- L-Ala-γ-D-Glu-DAP-D-Ala + H2O <=> L-Ala-γ-D-Glu-Dap + D-alanine (EC 3.4.17.13; RXN0-5227)
   enzyme: Muramoyltetrapeptide carboxypeptidase (EC 3.4.17.13), encoded by LMRG_01328
- a protein <=> a peptide + a peptide (EC 3.4.21.53; 3.4.21.53-RXN)
   enzyme: Serine protease, encoded by htrA (LMRG_02579)
- a protein <=> a peptide + a peptide (EC 3.4.21; RXN0-5103)
   enzyme: Serine protease, encoded by htrA (LMRG_02579)
- a polypeptide <=> 2 polypeptide (EC 3.4.21; RXN0-3182)
   enzyme: Serine protease, encoded by htrA (LMRG_02579)
- 2 peptidoglycan dimer (S. aureus) + 3 H2O <=> H+ + a peptidoglycan with D,D cross-link (S. aureus) + 4 D-alanine + di-trans,octa-cis-undecaprenyl diphosphate (EC 3.4.16.4; RXN-11065)
   enzyme: D-alanyl-D-alanine carboxypeptidase (EC 3.4.16.4), encoded by LMRG_01886, LMRG_01002, LMRG_01942
- a lipid II + H2O <=> a N-acetylglucosamine--N-acetylmuramyl-(tetrapeptide) pyrophosphoryl-undecaprenol + D-alanine (EC 3.4.16.4; 3.4.16.4-RXN)
   enzyme: D-alanyl-D-alanine carboxypeptidase (EC 3.4.16.4), encoded by LMRG_01942, LMRG_01002, LMRG_01886
- a prolipoprotein + H2O <=> a lipoprotein + a cleaved lipoprotein signal peptide (EC 3.4.23.36; 3.4.23.36-RXN)
   enzyme: Lipoprotein signal peptidase (EC 3.4.23.36), encoded by LMRG_00991
- a protein <=> a peptide + a peptide (EC 3.4.21.19; 3.4.21.19-RXN)
   enzyme: FIG019562: Glutamyl endopeptidase precursor (EC 3.4.21.19), blaSE, encoded by LMRG_00322
- a dipeptide with proline at the C-terminal + H2O <=> L-proline + a standard α amino acid (EC 3.4.13.9; 3.4.13.9-RXN)
   enzyme: FIG008728: Proline dipeptidase (EC 3.4.13.9), encoded by LMRG_01389
- a protein <=> a peptide + a peptide (EC 3.4.24.29; 3.4.24.29-RXN)
   enzyme: Zinc metalloproteinase precursor (EC 3.4.24.29), encoded by mpl (LMRG_02625); located in extracellular space
- a dipetide with an N-terminal L-aspartate + H2O <=> L-aspartate + a standard α amino acid (EC 3.4.13.21; 3.4.13.21-RXN)
   enzyme: Alpha-aspartyl dipeptidase Peptidase E (EC 3.4.13.21), encoded by LMRG_00055
- repressor LexA <=> cleaved repressor LexA (EC 3.4.21.88; 3.4.21.88-RXN)
   enzyme: FIG000510: SOS-response repressor and protease LexA (EC 3.4.21.88), encoded by LMRG_00752
- a [protein] N-terminal L-glutamate + H2O <=> L-glutamate + a peptide (EC 3.4.11.7; 3.4.11.7-RXN)
   enzyme: Glutamyl aminopeptidase (EC 3.4.11.7); Deblocking aminopeptidase, encoded by LMRG_01355
- a tripeptide + H2O <=> a dipeptide + a standard α amino acid (EC 3.4.11.4; 3.4.11.4-RXN)
   enzyme: FIG024626: Tripeptide aminopeptidase (EC 3.4.11.4), encoded by LMRG_02832
- a peptide with an N-terminal L-methionine + H2O <=> L-methionine + a peptide (EC 3.4.11.18; 3.4.11.18-RXN)
   enzyme: Methionine aminopeptidase (EC 3.4.11.18), encoded by LMRG_02561
- a O-sialoglycoprotein + H2O <=> n peptide (EC 3.4.24.57; 3.4.24.57-RXN)
   enzyme: O-sialoglycoprotein endopeptidase, encoded by LMRG_01228
- a protein <=> a peptide + a peptide (EC 3.4.21.107; 3.4.21.107-RXN)
   enzyme: Serine protease, encoded by htrA (LMRG_02579); evidence: computational
- a peptide <=> a peptide + an α amino acid (EC 3.4.11.24; 3.4.11.24-RXN)
   enzyme: Aminopeptidase S (Leu, Val, Phe, Tyr preference) (EC 3.4.11.24), encoded by LMRG_02558
